Pathway figure: Role of the 20E-induced cAMP/PKA/CREB signaling in 20E-regulated gene expression
Paper: The Steroid Hormone 20-Hydroxyecdysone Enhances Gene Transcription through the cAMP Response Element-binding Protein (CREB) Signaling Pathway. Yu-Pu Jing, et al. J Biol Chem. 2016 Jun 10;291(24):12771-12785. PMC4933448, F11
Possible Homo sapiens genes, matched automatically to the figure's text: CREB5, CREB3L1, USP1, CREB3L3, PRKCZ, PRKCQ, PRKD3, PRKCA, PRKCI, PRKCE, PRKCG, CREB3L2, PRKCH, CREB3L4, ATF1, CREB1, CREM, CREB3, PRKCD, ATF2, PRKCB

Caption: A model for the role of the 20E-induced cAMP/PKA/CREB signaling in 20E-regulated gene expression. 1, 20E mediates PKAC1 phosphorylation via ErGPCR2. 2, 20E triggers an increase in the intracellular cAMP concentrations, which promotes the dissociation of PKAC1 and PKAR. 3, then the liberated phosphorylated PKAC1 (P-PKAC1) enters the nucleus to bind to and phosphorylate CREB. 4, the PKA-phosphorylated CREB (P-CREB) binds to CRE to enhance EcRB1-USP1-initiated gene transcription, which is regulated by the 20E-induced GPCR-, Ca2+-, PKC-, and P-USP1 signal pathway (, ). P-USP1, phosphorylated USP1.
